MNXR170744: reaction in the MetaNetX namespace

Reaction: a 1,2-diacyl-sn-glycero-3-phosphate (MNXM1364417) + H(+) (MNXM1) + N-(5Z,8Z,11Z,14Z-eicosatetraenoyl)-ethanolamine (MNXM737355) = N-(5Z,8Z,11Z,14Z-eicosatetraenoyl)-1,2-diacyl-sn-glycero-3-phosphoethanolamine (MNXM742360) + H2O (WATER)
Mass and charge balanced.
Compounds:
- a 1,2-diacyl-sn-glycero-3-phosphate (MNXM1364417; chebi:58608), C5H5O8P*2, charge -2, SMILES [*]C(=O)OC[C@H](COP(=O)([O-])[O-])OC([*])=O
- H(+) (MNXM1; mnx:PROTON), H, charge 1, SMILES [H+]
- N-(5Z,8Z,11Z,14Z-eicosatetraenoyl)-ethanolamine (MNXM737355; chebi:2700), C22H37NO2, charge 0, SMILES CCCCC/C=C\C/C=C\C/C=C\C/C=C\CCCC(=O)NCCO
- N-(5Z,8Z,11Z,14Z-eicosatetraenoyl)-1,2-diacyl-sn-glycero-3-phosphoethanolamine (MNXM742360; chebi:140532), C27H41NO9P*2, charge -1, SMILES [*]C(=O)OC[C@H](COP(=O)([O-])OCCNC(=O)CCC/C=C\C/C=C\C/C=C\C/C=C\CCCCC)OC([*])=O
- H2O (WATER; mnx:WATER), H2O, charge 0, SMILES [H]O[H]

The same reaction in each source database:
- Rhea 56548: N-(5Z,8Z,11Z,14Z-eicosatetraenoyl)-1,2-diacyl-sn-glycero-3-phosphoethanolamine + H2O = N-(5Z,8Z,11Z,14Z-eicosatetraenoyl)-ethanolamine + a 1,2-diacyl-sn-glycero-3-phosphate + H(+)
